Pathway figure: Schematic diagram depicting the effects and mechanisms of TPH-1 against renal fibrosis and the regulation of PAA on TPH-1 expression
Paper: Poricoic acid A as a modulator of TPH-1 expression inhibits renal fibrosis via modulating protein stability of β-catenin and β-catenin-mediated transcription. Dan-Qian Chen, et al. Ther Adv Chronic Dis. 2020;11:2040622320962648. PMC7534062, F8
Candidate Homo sapiens genes, from OCR of the figure and alias matching: CTNNB1, APC, AXIN1, TPH1

Caption: Schematic diagram depicting the effects and mechanisms of TPH-1 against renal fibrosis and the regulation of PAA on TPH-1 expression. TPH-1 was decreased during renal fibrosis, while PAA treatment significantly inhibited renal fibrosis through promoting TPH-1 expression. Pharmacological overexpression of TPH-1 by PAA treatment ameliorated renal fibrosis through modulating the Wnt/β-catenin signaling pathway by acting on the protein stability of β-catenin and β-catenin-mediated transcription. TPH-1 was required for PAA to exert anti-fibrosis.PAA, poricoic acid A; TPH-1, tryptophan hydroxylase-1.
